# actinomycin lactonase
EC 3.1.1.39
Class: Hydrolases > Acting on ester bonds > Carboxylic-ester hydrolases
Systematic name: actinomycin lactonohydrolase

Reaction:
- actinomycin + H2O = actinomycinic monolactone

Reactions in KEGG:
- Actinomycin + H2O <=> Actinomycinic monolactone (R03711)

Substrates:
- actinomycin; H2O

Products:
- actinomycinic monolactone

History:
- EC 3.1.1.39 created 1972

References:
- Hou CT and Perlman D. Microbial transformations of peptide antibiotics. V. Purification and properties of the actinomycin lactonase from Actinoplanes missouriensis. J Biol Chem 245:1289-95 (1970) PMID:4191854
